MNXR174518: Mg2+-ATPase

Reaction: H(+) (MNXM1) [side 1] + 1,2-dihexadecanoyl-sn-glycero-3-phosphocholine (MNXM32122) [side 2] + ADP (MNXM40333) [side 1] + phosphate (MNXM9) [side 1] = 1,2-dihexadecanoyl-sn-glycero-3-phosphocholine (MNXM32122) [side 1] + ATP (MNXM3) [side 1] + H2O (WATER) [side 1]
Mass and charge balanced. Transport between compartments.
Compounds:
- H(+) (MNXM1; mnx:PROTON), H, charge 1, SMILES [H+]
- 1,2-dihexadecanoyl-sn-glycero-3-phosphocholine (MNXM32122; chebi:72999), C40H80NO8P, charge 0, SMILES CCCCCCCCCCCCCCCC(=O)OC[C@H](COP(=O)([O-])OCC[N+](C)(C)C)OC(=O)CCCCCCCCCCCCCCC
- ADP (MNXM40333; chebi:456216), C10H12N5O10P2, charge -3, SMILES NC1=NC=NC2=C1N=CN2[C@@H]1O[C@H](COP(=O)([O-])OP(=O)([O-])[O-])[C@@H](O)[C@H]1O
- phosphate (MNXM9; chebi:43474), HO4P, charge -2, SMILES [H]OP(=O)([O-])[O-]
- ATP (MNXM3; chebi:30616), C10H12N5O13P3, charge -4, SMILES NC1=NC=NC2=C1N=CN2[C@@H]1O[C@H](COP(=O)([O-])OP(=O)([O-])OP(=O)([O-])[O-])[C@@H](O)[C@H]1O
- H2O (WATER; mnx:WATER), H2O, charge 0, SMILES [H]O[H]
EC numbers: 3.6.3.1 (Transferred entry: 7.6.2.1)

The same reaction in each source database:
- ModelSEED rxn18190 (Mg2+-ATPase; 3.6.3.1-RXN.ce.metaexp.1-2-DIPALMITOYLPHOSPHATIDYLCHOLINE_1-2-DIPALMITOYLPHOSPHATIDYLCHOLINE; ATP phosphohydrolase (phospholipid-flipping); aminophospholipid-transporting ATPase; flippase; phospholipid-translocating ATPase): H2O [inside] + ATP [inside] + 1,2-dihexadecanoyl-sn-glycero-3-phosphocholine [inside] = ADP [inside] + Phosphate [inside] + H+ [inside] + 1,2-dihexadecanoyl-sn-glycero-3-phosphocholine [outside]
